Cytochrome c (cpd00410) in ModelSEED biochemistry

formula C42H43FeN8O8R4S2, charge -1, mass 884.0; SMILES *NC(=O)[C@H](CSC(C)c1c(C)c2[n]3c1/C=c1\[nH]c(c(C(C)SC[C@H](NC(*)=O)C(=O)N*)c1C)=CC1=C(C)C(=C/CC(=O)[O-])/C(=C/C4=N/C(=C\2)C(C)=C4CCC(=O)[O-])[NH+]1[Fe]3)NC(*)=O

Synonyms: Holocytochrome c; holo-[cytochrome c]

KEGG C00524; BiGG cytcc

Formed in:
- O2 + 2 Formaldehyde + 2 Cytochrome c2+ <=> 2 Formate + 2 H+ + 2 Cytochrome c (rxn12745, EC 1.1.99.8)
Consumed in:
- Formate + Cytochrome c <=> Formaldehyde + Cytochrome c2+ (rxn01796, EC 1.1.99.8)
- Cytochrome c <=> Heme + H+ + Apocytochrome c (rxn06171, EC 4.4.1.17)